MYH10 (myosin, heavy chain 10, non-muscle)
Signalling relations curated in SPIKE. Organism: Homo sapiens.

Member of: MHC (nonmuscle) (family); Myo-II (complex)
Upstream: ATM regulates (effect not stated) MYH10 by phosphorylation [Matsuoka 2007, PMID 17525332]
Upstream: ABL2 regulates (effect not stated) MYH10 by phosphorylation [Colicelli 2010, PMID 20841568] [Boyle 2007, PMID 17892306]
Interacts with: APC (Y2H) [PMID 20936779]; TRPM6 [PMID 18675813]; TRPM7 [PMID 18675813]; TNFRSF10D (Y2H) [PMID 17145710, 17353931]; RIPK2 (Y2H) [PMID 14743216, 17145710]; MAP3K3 (Y2H) [PMID 14743216, 17145710]; IKBKE (Y2H) [PMID 14743216, 17145710, 17353931]; IKBKG (Y2H) [PMID 14743216, 17145710]; GRB2 (Y2H) [PMID 17145710]; PRKAB1 (Y2H) [PMID 17145710, 17353931]; RELA (Y2H) [PMID 14743216, 17145710]; CHUK (Y2H) [PMID 17145710]; RIPK3 (Y2H) [PMID 14743216, 17145710]; ZNF512B (Y2H) [PMID 15231748]; YWHAG (Y2H) [PMID 20936779]; YWHAE (Y2H) [PMID 20936779]; MCC (Y2H) [PMID 17145710, 17353931]; IKBKB (Y2H) [PMID 14743216, 17145710]; PAK2 (Y2H) [PMID 17145710, 17353931]; PBX1 [PMID 12724421]; EPB41 (Y2H) [PMID 17145710]; NFKB1 (IP) [PMID 14743216]; TNFRSF1A (Y2H) [PMID 14743216, 17145710]; TNFRSF1B (Y2H) [PMID 14743216, 17145710]; MAP3K1 (Y2H) [PMID 14743216, 17145710]